Estriol sodium succinate (BAN)
KEGG drug D07921
Also called: Estriol 16alpha, 17beta-di (sodium succinate); Styptanon (TN)

## Properties
Formula: C26H30O9. 2Na
Exact mass: 532.1685
Mol weight: 532.49

## Efficacy
Menstruation disorder agent, Estrogen receptor agonist

## Targets
NR3A (ESR)

## Pathways of the targets
Estrogen signaling pathway (hsa04915)

## Class
Hormonal agent
DG01986  Estrogen
DG01584  Estrogen receptor agonist

## Classification
Anatomical Therapeutic Chemical (ATC) classification > G GENITO URINARY SYSTEM AND SEX HORMONES > G03 SEX HORMONES AND MODULATORS OF THE GENITAL SYSTEM > G03C ESTROGENS > G03CA Natural and semisynthetic estrogens, plain > G03CA04 Estriol
Anatomical Therapeutic Chemical (ATC) classification > G GENITO URINARY SYSTEM AND SEX HORMONES > G03 SEX HORMONES AND MODULATORS OF THE GENITAL SYSTEM > G03C ESTROGENS > G03CC Estrogens, combinations with other drugs > G03CC06 Estriol
Drug groups > Hormonal agent > DG01986  Estrogen > DG00463  Estriol
Drug groups > Hormonal agent > DG01584  Estrogen receptor agonist > DG00463  Estriol
Target-based classification of drugs > Nuclear receptors > Estrogen like receptors > Estrogen receptor > NR3A (ESR)

## Comment
Estrogen
ATC code: G03CA04 G03CC06
Chemical structure group: DG00463
Product (DG00463): D00185<JP>

## Cross-references
CAS: 113-22-4
PubChem: 96024617
LigandBox: D07921
